One subsystem of Ankrah2021 - Genome scale metabolic model of Drosophila gut microbe Acetobacter tropicalis (BioModels MODEL2002040004), a genome-scale metabolic model of Acetobacter tropicalis: 1 reaction and 4 genes.

- NAD+ + Retinol <-> H+ + NADH + Retinal in the cytoplasm. Retinol dehydrogenase (all-trans) (EC 1.1.1.1), encoded by AtDm6_0021 or AtDm6_1541 or AtDm6_0318 or AtDm6_1153.

Genes: AtDm6_0021, AtDm6_1541, AtDm6_0318, AtDm6_1153

Subsystem: Retinol metabolism